Organism: Neisseria meningitidis serogroup C / serotype 2a (strain ATCC 700532 / DSM 15464 / FAM18)

Sub-pathway: L-leucine from 3-methyl-2-oxobutanoate
Step 1 of 4: 2-isopropylmalate synthase, gene leuA (NMC1034), UniProt A1KTV6, EC 2.3.3.13
  3-methyl-2-oxobutanoate + acetyl-CoA + H2O = (2S)-2-isopropylmalate + CoA + H(+) [RHEA:21524]
  Cofactors: Mn(2+)
  Location: Cytoplasm
  Evidence for the pathway: by sequence model
Step 2 of 4: 3-isopropylmalate dehydratase large subunit, gene leuC (NMC1176), UniProt A1KU80, EC 4.2.1.33
  (2R,3S)-3-isopropylmalate = (2S)-2-isopropylmalate [RHEA:32287]
  Cofactors: [4Fe-4S] cluster
  Evidence for the pathway: by sequence model
Step 2 of 4: 3-isopropylmalate dehydratase small subunit, gene leuD (NMC1179), UniProt A1KU82, EC 4.2.1.33
  (2R,3S)-3-isopropylmalate = (2S)-2-isopropylmalate [RHEA:32287]
  Evidence for the pathway: by sequence model

Pathway: L-leucine biosynthesis (amino-acid biosynthesis) in Neisseria meningitidis serogroup C / serotype 2a (strain ATCC 700532 / DSM 15464 / FAM18).
